Targets of XBP1 (part 4 of 4)
Saccharomyces cerevisiae S288C, Saccharomyces Genome Database

Regulator gene: YIL101C, Xbp1p

- RGM1 (YMR182C), Rgm1p: chromatin immunoprecipitation-chip, cellular response to heat
- RTP1 (YMR185W), Rtp1p: chromatin immunoprecipitation-chip, cellular response to heat
- GYL1 (YMR192W), Gyl1p: chromatin immunoprecipitation-chip, cellular response to heat
- RAD14 (YMR201C), DNA repair protein RAD14: chromatin immunoprecipitation-chip, cellular response to heat
- ERG2 (YMR202W), C-8 sterol isomerase ERG2: chromatin immunoprecipitation-chip, cellular response to heat
- YMR206W, uncharacterized protein: chromatin immunoprecipitation-chip, cellular response to heat
- YMR209C, uncharacterized protein: chromatin immunoprecipitation-chip, cellular response to heat
- SCJ1 (YMR214W), Scj1p: chromatin immunoprecipitation-chip, cellular response to heat
- SKY1 (YMR216C), serine/threonine protein kinase SKY1: chromatin immunoprecipitation-chip, cellular response to heat
- ORA1 (YMR226C), oxidoreductase: chromatin immunoprecipitation-chip, cellular response to heat
- RPS10B (YMR230W), 40S ribosomal protein eS10 RPS10B: chromatin immunoprecipitation-chip, cellular response to heat
- YMR230W-A, uncharacterized protein: chromatin immunoprecipitation-chip, cellular response to heat
- BCH1 (YMR237W), exomer complex subunit: chromatin immunoprecipitation-chip, cellular response to heat
- COA6 (YMR244C-A), Coa6p: chromatin immunoprecipitation-chip, cellular response to heat
- GTO3 (YMR251W), omega-class glutathione transferase: chromatin immunoprecipitation-chip, cellular response to heat
- HOR7 (YMR251W-A), Hor7p: chromatin immunoprecipitation-chip, cellular response to heat
- MLO1 (YMR252C), Mlo1p: chromatin immunoprecipitation-chip, cellular response to heat
- YMR253C, uncharacterized protein: chromatin immunoprecipitation-chip, cellular response to heat
- ROY1 (YMR258C), Roy1p: chromatin immunoprecipitation-chip, cellular response to heat
- TMA23 (YMR269W), Tma23p: chromatin immunoprecipitation-chip, cellular response to heat
- YMR272W-B, uncharacterized protein: chromatin immunoprecipitation-chip, cellular response to heat
- CAT8 (YMR280C), DNA-binding transcription factor CAT8: chromatin immunoprecipitation-chip, cellular response to heat
- HSH155 (YMR288W), U2 snRNP complex subunit HSH155: chromatin immunoprecipitation-chip, cellular response to heat
- HAS1 (YMR290C), ATP-dependent RNA helicase HAS1: chromatin immunoprecipitation-chip, cellular response to heat
- TDA1 (YMR291W), protein kinase TDA1: chromatin immunoprecipitation-chip, cellular response to heat
- SCW10 (YMR305C), putative family 17 glucosidase: chromatin immunoprecipitation-chip
- FKS3 (YMR306W), putative 1,3-beta-D-glucan synthase: chromatin immunoprecipitation-chip
- GAS1 (YMR307W), 1,3-beta-glucanosyltransferase GAS1: chromatin immunoprecipitation-chip, cellular response to heat
- PSE1 (YMR308C), importin PSE1: chromatin immunoprecipitation-chip, cellular response to heat
- UPA2 (YMR310C), putative methyltransferase: chromatin immunoprecipitation-chip, cellular response to heat
- ADH6 (YMR318C), NADP-dependent alcohol dehydrogenase: chromatin immunoprecipitation-chip, cellular response to heat
- LST8 (YNL006W), TOR complex subunit LST8: chromatin immunoprecipitation-chip, cellular response to heat
- HEF3 (YNL014W), translation elongation factor EF-3: chromatin immunoprecipitation-chip, cellular response to heat
- YNL019C, uncharacterized protein: chromatin immunoprecipitation-chip, cellular response to heat
- SSN8 (YNL025C), cyclin-dependent protein serine/threonine kinase regulator SSN8: chromatin immunoprecipitation-chip, cellular response to heat
- HHF2 (YNL030W), histone H4: chromatin immunoprecipitation-chip, cellular response to heat
- HHT2 (YNL031C), histone H3: chromatin immunoprecipitation-chip, cellular response to heat
- SIW14 (YNL032W), putative tyrosine protein phosphatase SIW14: chromatin immunoprecipitation-chip, cellular response to heat
- BCL1 (YNL035C), ribosomal protein chaperone BCL1: chromatin immunoprecipitation-chip, cellular response to heat
- YNL040W, putative alanine--tRNA ligase: chromatin immunoprecipitation-chip, cellular response to heat
- YNL046W, uncharacterized protein: chromatin immunoprecipitation-chip, cellular response to heat
- SLM2 (YNL047C), phosphatidylinositol 4,5-bisphosphate-binding protein: chromatin immunoprecipitation-chip, cellular response to heat
- SNI445 (YNL050C), ribosome assembly factor SNI445: chromatin immunoprecipitation-chip, cellular response to heat
- RPL16B (YNL069C), 60S ribosomal protein uL13 RPL16B: chromatin immunoprecipitation-chip, cellular response to heat
- LAT1 (YNL071W), dihydrolipoyllysine-residue acetyltransferase: chromatin immunoprecipitation-chip, cellular response to heat
- MSK1 (YNL073W), lysine--tRNA ligase MSK1: chromatin immunoprecipitation-chip, cellular response to heat
- TPM1 (YNL079C), tropomyosin TPM1: chromatin immunoprecipitation-chip, cellular response to heat
- TCB2 (YNL087W), tricalbin: chromatin immunoprecipitation-chip
- APP1 (YNL094W), phosphatidate phosphatase APP1: chromatin immunoprecipitation-chip, cellular response to heat
- OCA1 (YNL099C), putative tyrosine protein phosphatase OCA1: chromatin immunoprecipitation-chip, cellular response to heat
- AVT4 (YNL101W), Avt4p: chromatin immunoprecipitation-chip, cellular response to heat
- NRK1 (YNL129W), ribosylnicotinamide kinase: chromatin immunoprecipitation-chip, cellular response to heat
- CPT1 (YNL130C), diacylglycerol cholinephosphotransferase: chromatin immunoprecipitation-chip, cellular response to heat
- YNL134C, uncharacterized protein: chromatin immunoprecipitation-chip, cellular response to heat
- YSF3 (YNL138W-A), U2 snRNP complex subunit YSF3: chromatin immunoprecipitation-chip, cellular response to heat
- THO2 (YNL139C), Tho2p: chromatin immunoprecipitation-chip, cellular response to heat
- MPF1 (YNL144C), Mpf1p: chromatin immunoprecipitation-chip, cellular response to heat
- AMK1 (YNL146C-A), Amk1p: chromatin immunoprecipitation-chip, cellular response to heat
- RPC31 (YNL151C), DNA-directed RNA polymerase III subunit C31: chromatin immunoprecipitation-chip, cellular response to heat
- INN1 (YNL152W), Inn1p: chromatin immunoprecipitation-chip, cellular response to heat
- GIM3 (YNL153C), tubulin-binding prefolding complex subunit GIM3: chromatin immunoprecipitation-chip, cellular response to heat
- NSG2 (YNL156C), Nsg2p: chromatin immunoprecipitation-chip, cellular response to heat
- RPL42A (YNL162W), 60S ribosomal protein eL42 RPL42A: chromatin immunoprecipitation-chip, cellular response to heat
- SKO1 (YNL167C), Sko1p: chromatin immunoprecipitation-chip, cellular response to heat
- PSD1 (YNL169C), phosphatidylserine decarboxylase 1: chromatin immunoprecipitation-chip, cellular response to heat
- APC1 (YNL172W), anaphase promoting complex subunit 1: chromatin immunoprecipitation-chip, cellular response to heat
- MDG1 (YNL173C), Mdg1p: chromatin immunoprecipitation-chip, cellular response to heat
- IPI3 (YNL182C), chromatin-binding/pre-rRNA-processing protein IPI3: chromatin immunoprecipitation-chip, cellular response to heat
- MRPL19 (YNL185C), mitochondrial 54S ribosomal protein uL11m MRPL19: chromatin immunoprecipitation-chip, cellular response to heat
- UBP10 (YNL186W), ubiquitin-specific protease UBP10: chromatin immunoprecipitation-chip, cellular response to heat
- YNL193W, uncharacterized protein: chromatin immunoprecipitation-chip, cellular response to heat
- PPN2 (YNL217W), putative serine/threonine-protein phosphatase: chromatin immunoprecipitation-chip, cellular response to heat
- ADE12 (YNL220W), adenylosuccinate synthase: chromatin immunoprecipitation-chip, cellular response to heat
- PDR16 (YNL231C), phosphatidylinositol transporter: chromatin immunoprecipitation-chip, cellular response to heat
- ATX1 (YNL259C), copper metallochaperone ATX1: chromatin immunoprecipitation-chip, cellular response to heat
- PIK1 (YNL267W), 1-phosphatidylinositol 4-kinase: chromatin immunoprecipitation-chip, cellular response to heat
- LYP1 (YNL268W), lysine permease: chromatin immunoprecipitation-chip, cellular response to heat
- YNL277W-A, uncharacterized protein: chromatin immunoprecipitation-chip, cellular response to heat
- HCH1 (YNL281W), Hch1p: chromatin immunoprecipitation-chip, cellular response to heat
- MRPL10 (YNL284C), mitochondrial 54S ribosomal protein uL15m MRPL10: chromatin immunoprecipitation-chip, cellular response to heat
- SEC21 (YNL287W), coatomer subunit gamma: chromatin immunoprecipitation-chip, cellular response to heat
- CAF40 (YNL288W), CCR4-NOT core subunit CAF40: chromatin immunoprecipitation-chip, cellular response to heat
- PCL1 (YNL289W), Pcl1p: chromatin immunoprecipitation-chip, cellular response to heat
- MSB3 (YNL293W), Rab GTPase-activating protein MSB3: chromatin immunoprecipitation-chip, cellular response to heat
- MRX6 (YNL295W), Mrx6p: chromatin immunoprecipitation-chip, cellular response to heat
- MON2 (YNL297C), Mon2p: chromatin immunoprecipitation-chip, cellular response to heat
- RPS19B (YNL302C), 40S ribosomal protein eS19 RPS19B: chromatin immunoprecipitation-chip, cellular response to heat
- YPT11 (YNL304W), Rab family GTPase YPT11: chromatin immunoprecipitation-chip, cellular response to heat
- RFA2 (YNL312W), Rfa2p: chromatin immunoprecipitation-chip, cellular response to heat
- EMW1 (YNL313C), tetratricopeptide repeat-containing protein EMW1: chromatin immunoprecipitation-chip, cellular response to heat
- ATP11 (YNL315C), Atp11p: chromatin immunoprecipitation-chip, cellular response to heat
- VNX1 (YNL321W), calcium/hydrogen antiporter: chromatin immunoprecipitation-chip, cellular response to heat
- FIG4 (YNL325C), phosphatidylinositol-3,5-bisphosphate 5-phosphatase: chromatin immunoprecipitation-chip, cellular response to heat
- EGT2 (YNL327W), Egt2p: chromatin immunoprecipitation-chip, cellular response to heat
- PEX6 (YNL329C), AAA family ATPase peroxin 6: chromatin immunoprecipitation-chip, cellular response to heat
- SNZ2 (YNL333W), pyridoxine biosynthesis protein SNZ2: chromatin immunoprecipitation-chip, cellular response to heat
- SNO2 (YNL334C), putative pyridoxal 5'-phosphate synthase: chromatin immunoprecipitation-chip, cellular response to heat
- DDI3 (YNL335W), cyanamide hydratase: chromatin immunoprecipitation-chip, cellular response to heat
- SMM1 (YNR015W), tRNA-dihydrouridine(20) synthase (NAD(+)): chromatin immunoprecipitation-chip, cellular response to heat
- RCF2 (YNR018W), Rcf2p: chromatin immunoprecipitation-chip, cellular response to heat
- ATP23 (YNR020C), putative metalloprotease: chromatin immunoprecipitation-chip, cellular response to heat
- YNR021W, uncharacterized protein: chromatin immunoprecipitation-chip, cellular response to heat
- BUD17 (YNR027W), putative pyridoxal kinase BUD17: chromatin immunoprecipitation-chip, cellular response to heat
- ABZ1 (YNR033W), 4-amino-4-deoxychorismate synthase: chromatin immunoprecipitation-chip, cellular response to heat
- MRPS12 (YNR036C), mitochondrial 37S ribosomal protein uS12m MRPS12: chromatin immunoprecipitation-chip, cellular response to heat
- RSM19 (YNR037C), mitochondrial 37S ribosomal protein uS19m RSM19: chromatin immunoprecipitation-chip, cellular response to heat
- DBP6 (YNR038W), putative ATP-dependent RNA helicase DBP6: chromatin immunoprecipitation-chip, cellular response to heat
- ZRG17 (YNR039C), Zn(2+) transporter ZRG17: chromatin immunoprecipitation-chip, cellular response to heat
- AGA1 (YNR044W), Aga1p: chromatin immunoprecipitation-chip, cellular response to heat
- TRM112 (YNR046W), RNA methylation protein TRM112: chromatin immunoprecipitation-chip, cellular response to heat
- FPK1 (YNR047W), serine/threonine protein kinase FPK1: chromatin immunoprecipitation-chip, cellular response to heat
- YNR048W, putative aminophospholipid translocase regulatory protein: chromatin immunoprecipitation-chip, cellular response to heat
- NOG2 (YNR053C), putative GTPase NOG2: chromatin immunoprecipitation-chip, cellular response to heat
- MNT4 (YNR059W), putative alpha-1,3-mannosyltransferase: chromatin immunoprecipitation-chip, cellular response to heat
- YNR068C, uncharacterized protein: chromatin immunoprecipitation-chip, cellular response to heat
- HXT17 (YNR072W), hexose transporter HXT17: chromatin immunoprecipitation-chip, cellular response to heat
- CSI2 (YOL007C), Csi2p: chromatin immunoprecipitation-chip, cellular response to heat
- COQ10 (YOL008W), ubiquinone-binding protein COQ10: chromatin immunoprecipitation-chip, cellular response to heat
- HTZ1 (YOL012C), histone H2AZ: chromatin immunoprecipitation-chip, cellular response to heat
- YOL013W-A: chromatin immunoprecipitation-chip, cellular response to heat
- TAT2 (YOL020W), aromatic amino acid transmembrane transporter TAT2: chromatin immunoprecipitation-chip, cellular response to heat
- LAG2 (YOL025W), Lag2p: chromatin immunoprecipitation-chip, cellular response to heat
- RPS15 (YOL040C), 40S ribosomal protein uS19 RPS15: chromatin immunoprecipitation-chip, cellular response to heat
- NGL1 (YOL042W), RNA exonuclease: chromatin immunoprecipitation-chip, cellular response to heat
- NTG2 (YOL043C), bifunctional N-glycosylase/AP lyase NTG2: chromatin immunoprecipitation-chip, cellular response to heat
- PSH1 (YOL054W), ubiquitin-protein ligase PSH1: chromatin immunoprecipitation-chip, cellular response to heat
- PRS5 (YOL061W), ribose phosphate diphosphokinase subunit PRS5: chromatin immunoprecipitation-chip, cellular response to heat
- INP54 (YOL065C), phosphoinositide 5-phosphatase INP54: chromatin immunoprecipitation-chip, cellular response to heat
- RIB2 (YOL066C), bifunctional DRAP deaminase/tRNA pseudouridine synthase RIB2: chromatin immunoprecipitation-chip, cellular response to heat
- NBA1 (YOL070C), Nba1p: chromatin immunoprecipitation-chip, cellular response to heat
- MDM20 (YOL076W), Mdm20p: chromatin immunoprecipitation-chip, cellular response to heat
- ATG19 (YOL082W), Atg19p: chromatin immunoprecipitation-chip, cellular response to heat
- ADH1 (YOL086C), alcohol dehydrogenase ADH1: chromatin immunoprecipitation-chip, cellular response to heat
- MPD2 (YOL088C), protein disulfide isomerase MPD2: chromatin immunoprecipitation-chip, cellular response to heat
- ZEO1 (YOL109W), Zeo1p: chromatin immunoprecipitation-chip, cellular response to heat
- SHR5 (YOL110W), Shr5p: chromatin immunoprecipitation-chip, cellular response to heat
- RPS19A (YOL121C), 40S ribosomal protein eS19 RPS19A: chromatin immunoprecipitation-chip, cellular response to heat
- HRT1 (YOL133W), SCF ubiquitin ligase complex subunit HRT1: chromatin immunoprecipitation-chip, cellular response to heat
- MED7 (YOL135C), mediator complex subunit MED7: chromatin immunoprecipitation-chip, cellular response to heat
- ZPS1 (YOL154W), Zps1p: chromatin immunoprecipitation-chip, cellular response to heat
- HPF1 (YOL155C), mannoprotein: chromatin immunoprecipitation-chip, cellular response to heat
- BDS1 (YOL164W), sulfuric ester hydrolase: chromatin immunoprecipitation-chip, cellular response to heat
- YOL166W-A, uncharacterized protein: chromatin immunoprecipitation-chip, cellular response to heat
- SGT2 (YOR007C), Sgt2p: chromatin immunoprecipitation-chip, cellular response to heat
- SLG1 (YOR008C), Slg1p: chromatin immunoprecipitation-chip, cellular response to heat
- YOR012W, uncharacterized protein: chromatin immunoprecipitation-chip, cellular response to heat
- ROD1 (YOR018W), Rod1p: chromatin immunoprecipitation-chip, cellular response to heat
- AHC1 (YOR023C), Ahc1p: chromatin immunoprecipitation-chip, cellular response to heat
- STI1 (YOR027W), Hsp90 cochaperone STI1: chromatin immunoprecipitation-chip, cellular response to heat
- DFG16 (YOR030W), Dfg16p: chromatin immunoprecipitation-chip, cellular response to heat
- GLO4 (YOR040W), hydroxyacylglutathione hydrolase GLO4: chromatin immunoprecipitation-chip, cellular response to heat
- WHI2 (YOR043W), Whi2p: chromatin immunoprecipitation-chip, cellular response to heat
- STD1 (YOR047C), Std1p: chromatin immunoprecipitation-chip, cellular response to heat
- RSB1 (YOR049C), phospholipid-translocating ATPase RSB1: chromatin immunoprecipitation-chip, cellular response to heat
- ETT1 (YOR051C), Ett1p: chromatin immunoprecipitation-chip, cellular response to heat
- VHS3 (YOR054C), phosphopantothenoylcysteine decarboxylase complex subunit VHS3: chromatin immunoprecipitation-chip, cellular response to heat
- RPL3 (YOR063W), 60S ribosomal protein uL3 RPL3: chromatin immunoprecipitation-chip, cellular response to heat
- MSA1 (YOR066W), Msa1p: chromatin immunoprecipitation-chip, cellular response to heat
- GYP1 (YOR070C), GTPase-activating protein GYP1: chromatin immunoprecipitation-chip, cellular response to heat
- SGO1 (YOR073W), Sgo1p: chromatin immunoprecipitation-chip, cellular response to heat
- YVC1 (YOR087W), Yvc1p: chromatin immunoprecipitation-chip, cellular response to heat
- ARF3 (YOR094W), Arf family GTPase ARF3: chromatin immunoprecipitation-chip, cellular response to heat
- RPS7A (YOR096W), 40S ribosomal protein eS7 RPS7A: chromatin immunoprecipitation-chip, cellular response to heat
- OST2 (YOR103C), dolichyl-diphosphooligosaccharide-protein glycotransferase: chromatin immunoprecipitation-chip, cellular response to heat
- DPI34 (YOR114W), mitochondrial HMG-box protein CIM1: chromatin immunoprecipitation-chip, cellular response to heat
- PFY1 (YOR122C), profilin: chromatin immunoprecipitation-chip, cellular response to heat
- ORT1 (YOR130C), Ort1p: chromatin immunoprecipitation-chip, cellular response to heat
- EFT1 (YOR133W), elongation factor 2: chromatin immunoprecipitation-chip, cellular response to heat
- BAG7 (YOR134W), GTPase-activating protein BAG7: chromatin immunoprecipitation-chip, cellular response to heat
- IDH2 (YOR136W), isocitrate dehydrogenase (NAD(+)) IDH2: chromatin immunoprecipitation-chip, cellular response to heat
- THI80 (YOR143C), thiamine diphosphokinase: chromatin immunoprecipitation-chip, cellular response to heat
- PNO1 (YOR145C), Pno1p: chromatin immunoprecipitation-chip, cellular response to heat
- MDM32 (YOR147W), Mdm32p: chromatin immunoprecipitation-chip, cellular response to heat
- SPP2 (YOR148C), spliceosome ATPase-activating subunit SPP2: chromatin immunoprecipitation-chip, cellular response to heat
- NFI1 (YOR156C), SUMO ligase NFI1: chromatin immunoprecipitation-chip, cellular response to heat
- PUP1 (YOR157C), proteasome core particle subunit beta 2: chromatin immunoprecipitation-chip, cellular response to heat
- PNS1 (YOR161C), Pns1p: chromatin immunoprecipitation-chip, cellular response to heat
- DDP1 (YOR163W), polyphosphatase DDP1: chromatin immunoprecipitation-chip, cellular response to heat
- RPS30B (YOR182C), 40S ribosomal protein eS30 RPS30B: chromatin immunoprecipitation-chip, cellular response to heat
- FYV12 (YOR183W), Fyv12p: chromatin immunoprecipitation-chip, cellular response to heat
- SER1 (YOR184W), O-phospho-L-serine:2-oxoglutarate transaminase: chromatin immunoprecipitation-chip, cellular response to heat
- YOR186W, uncharacterized protein: chromatin immunoprecipitation-chip, cellular response to heat
- SPR1 (YOR190W), glucan 1,3-beta-glucosidase: chromatin immunoprecipitation-chip, cellular response to heat
- ULS1 (YOR191W), translocase ULS1: chromatin immunoprecipitation-chip, cellular response to heat
- PEX27 (YOR193W), Pex27p: chromatin immunoprecipitation-chip, cellular response to heat
- SLK19 (YOR195W), Slk19p: chromatin immunoprecipitation-chip, cellular response to heat
- RPB10 (YOR210W), DNA-directed RNA polymerase core subunit RPB10: chromatin immunoprecipitation-chip, cellular response to heat
- RFC1 (YOR217W), replication factor C subunit 1: chromatin immunoprecipitation-chip, cellular response to heat
- ODC2 (YOR222W), mitochondrial 2-oxodicarboxylate carrier: chromatin immunoprecipitation-chip, cellular response to heat
- DSC3 (YOR223W), Dsc3p: chromatin immunoprecipitation-chip, cellular response to heat
- RPL33B (YOR234C), 60S ribosomal protein eL33 RPL33B: chromatin immunoprecipitation-chip, cellular response to heat
- HES1 (YOR237W), oxysterol-binding protein related protein HES1: chromatin immunoprecipitation-chip, cellular response to heat
- YOR238W, uncharacterized protein: chromatin immunoprecipitation-chip, cellular response to heat
- PUS7 (YOR243C), pseudouridine synthase PUS7: chromatin immunoprecipitation-chip, cellular response to heat
- ESA1 (YOR244W), NuA4 histone acetyltransferase complex catalytic subunit ESA1: chromatin immunoprecipitation-chip, cellular response to heat
- APC5 (YOR249C), anaphase promoting complex subunit 5: chromatin immunoprecipitation-chip, cellular response to heat
- NAT5 (YOR253W), peptide alpha-N-acetyltransferase subunit NAT5: chromatin immunoprecipitation-chip, cellular response to heat
- RPN8 (YOR261C), proteasome regulatory particle lid subunit RPN8: chromatin immunoprecipitation-chip, cellular response to heat
- GPN2 (YOR262W), GTPase GPN2: chromatin immunoprecipitation-chip, cellular response to heat
- DSE3 (YOR264W), Dse3p: chromatin immunoprecipitation-chip, cellular response to heat
- RBL2 (YOR265W), Rbl2p: chromatin immunoprecipitation-chip, cellular response to heat
- PAC1 (YOR269W), Pac1p: chromatin immunoprecipitation-chip, cellular response to heat
- TPO4 (YOR273C), Tpo4p: chromatin immunoprecipitation-chip, cellular response to heat
- FSH3 (YOR280C), putative serine hydrolase: chromatin immunoprecipitation-chip, cellular response to heat
- YOR296W, uncharacterized protein: chromatin immunoprecipitation-chip, cellular response to heat
- MCH5 (YOR306C), riboflavin transporter: chromatin immunoprecipitation-chip, cellular response to heat
- SLY41 (YOR307C), Sly41p: chromatin immunoprecipitation-chip, cellular response to heat
- RPL20B (YOR312C), 60S ribosomal protein eL20 RPL20B: chromatin immunoprecipitation-chip, cellular response to heat
- MYO2 (YOR326W), myosin 2: chromatin immunoprecipitation-chip, cellular response to heat
- SNC2 (YOR327C), SNAP receptor SNC2: chromatin immunoprecipitation-chip, cellular response to heat
- VMA4 (YOR332W), H(+)-transporting V1 sector ATPase subunit E: chromatin immunoprecipitation-chip, cellular response to heat
- YOR342C, uncharacterized protein: chromatin immunoprecipitation-chip, cellular response to heat
- CIN1 (YOR349W), Cin1p: chromatin immunoprecipitation-chip, cellular response to heat
- SOG2 (YOR353C), Sog2p: chromatin immunoprecipitation-chip, cellular response to heat
- PIP2 (YOR363C), oleate-activated transcription factor PIP2: chromatin immunoprecipitation-chip, cellular response to heat
- SCP1 (YOR367W), Scp1p: chromatin immunoprecipitation-chip, cellular response to heat
- MRS6 (YOR370C), GTPase-activating protein MRS6: chromatin immunoprecipitation-chip, cellular response to heat
- RDR1 (YOR380W), Rdr1p: chromatin immunoprecipitation-chip, cellular response to heat
- FRE3 (YOR381W), ferric-chelate reductase: chromatin immunoprecipitation-chip, cellular response to heat
- YOR381W-A, uncharacterized protein: chromatin immunoprecipitation-chip, cellular response to heat
- ERR1 (YOR393W), phosphopyruvate hydratase ERR1: chromatin immunoprecipitation-chip, cellular response to heat
- NCR1 (YPL006W), sphingolipid transporter: chromatin immunoprecipitation-chip, cellular response to heat
- CIP1 (YPL014W), Cip1p: chromatin immunoprecipitation-chip, cellular response to heat
- HST2 (YPL015C), histone deacetylase HST2: chromatin immunoprecipitation-chip, cellular response to heat
- IRC15 (YPL017C), Irc15p: chromatin immunoprecipitation-chip, cellular response to heat
- TRM44 (YPL030W), tRNA (uracil) methyltransferase: chromatin immunoprecipitation-chip, cellular response to heat
- SVL3 (YPL032C), Svl3p: chromatin immunoprecipitation-chip, cellular response to heat
- YPL038W-A, uncharacterized protein: chromatin immunoprecipitation-chip, cellular response to heat
- ISM1 (YPL040C), isoleucine--tRNA ligase ISM1: chromatin immunoprecipitation-chip, cellular response to heat
- LCL1 (YPL056C), Lcl1p: chromatin immunoprecipitation-chip, cellular response to heat
- ALD6 (YPL061W), aldehyde dehydrogenase (NADP(+)) ALD6: chromatin immunoprecipitation-chip, cellular response to heat
- RGL1 (YPL066W), Rgl1p: chromatin immunoprecipitation-chip, cellular response to heat
- YPL071C, uncharacterized protein: chromatin immunoprecipitation-chip, cellular response to heat
- YTA6 (YPL074W), putative AAA family ATPase YTA6: chromatin immunoprecipitation-chip, cellular response to heat
- GCR1 (YPL075W), transcription regulator GCR1: chromatin immunoprecipitation-chip, cellular response to heat
- GPI2 (YPL076W), phosphatidylinositol N-acetylglucosaminyltransferase: chromatin immunoprecipitation-chip, cellular response to heat
- YPL077C, uncharacterized protein: chromatin immunoprecipitation-chip, cellular response to heat
- RPS9A (YPL081W), 40S ribosomal protein uS4 RPS9A: chromatin immunoprecipitation-chip, cellular response to heat
- MOT1 (YPL082C), DNA-binding ATPase: chromatin immunoprecipitation-chip, cellular response to heat
- SEC16 (YPL085W), COPII coat assembly protein SEC16: chromatin immunoprecipitation-chip, cellular response to heat
- SEC62 (YPL094C), Sec63 complex subunit SEC62: chromatin immunoprecipitation-chip, cellular response to heat
- MSY1 (YPL097W), tyrosine--tRNA ligase MSY1: chromatin immunoprecipitation-chip, cellular response to heat
- ELP4 (YPL101W), Elongator subunit ELP4: chromatin immunoprecipitation-chip, cellular response to heat
- FMP30 (YPL103C), N-acetylphosphatidylethanolamine-hydrolyzing phospholipase D: chromatin immunoprecipitation-chip, cellular response to heat
- SYH1 (YPL105C), Syh1p: chromatin immunoprecipitation-chip, cellular response to heat
- CAR1 (YPL111W), arginase: chromatin immunoprecipitation-chip, cellular response to heat
- PEX25 (YPL112C), Pex25p: chromatin immunoprecipitation-chip, cellular response to heat
- VPS30 (YPL120W), beclin 1: chromatin immunoprecipitation-chip, cellular response to heat
- MKK2 (YPL140C), putative mitogen-activated protein kinase kinase MKK2: chromatin immunoprecipitation-chip, cellular response to heat
- RPL33A (YPL143W), 60S ribosomal protein eL33 RPL33A: chromatin immunoprecipitation-chip, cellular response to heat
- POC4 (YPL144W), Poc4p: chromatin immunoprecipitation-chip, cellular response to heat
- KES1 (YPL145C), oxysterol-binding protein KES1: chromatin immunoprecipitation-chip, cellular response to heat
- PPT2 (YPL148C), holo-: chromatin immunoprecipitation-chip, cellular response to heat
- YPL150W, non-specific serine/threonine protein kinase: chromatin immunoprecipitation-chip, cellular response to heat
- AIM44 (YPL158C), Aim44p: chromatin immunoprecipitation-chip, cellular response to heat
- ATG29 (YPL166W), Atg29p: chromatin immunoprecipitation-chip, cellular response to heat
- REV3 (YPL167C), DNA-directed DNA polymerase: chromatin immunoprecipitation-chip, cellular response to heat
- MRX4 (YPL168W), Mrx4p: chromatin immunoprecipitation-chip, cellular response to heat
- MEX67 (YPL169C), Mex67p: chromatin immunoprecipitation-chip, cellular response to heat
- OYE3 (YPL171C), NADPH dehydrogenase: chromatin immunoprecipitation-chip, cellular response to heat
- TCO89 (YPL180W), Tco89p: chromatin immunoprecipitation-chip, cellular response to heat
- UIP4 (YPL186C), Uip4p: chromatin immunoprecipitation-chip, cellular response to heat
- MF(ALPHA)1 (YPL187W), Mf(Alpha)1p: chromatin immunoprecipitation-chip, cellular response to heat
- MIY2 (YPL191C), ubiquitinyl hydrolase 1: chromatin immunoprecipitation-chip, cellular response to heat
- YPL199C, Smr domain-containing protein: chromatin immunoprecipitation-chip, cellular response to heat
- CSM4 (YPL200W), Csm4p: chromatin immunoprecipitation-chip, cellular response to heat
- CBP3 (YPL215W), Cbp3p: chromatin immunoprecipitation-chip, cellular response to heat
- PCL8 (YPL219W), Pcl8p: chromatin immunoprecipitation-chip, cellular response to heat
- HSP82 (YPL240C), Hsp90 family chaperone HSP82: chromatin immunoprecipitation-chip, cellular response to heat
- HUT1 (YPL244C), UDP-galactose transporter HUT1: chromatin immunoprecipitation-chip, cellular response to heat
- GAL4 (YPL248C), galactose-responsive transcription factor GAL4: chromatin immunoprecipitation-chip, cellular response to heat
- YPL264C, uncharacterized protein: chromatin immunoprecipitation-chip, cellular response to heat
- ICL2 (YPR006C), methylisocitrate lyase ICL2: chromatin immunoprecipitation-chip, cellular response to heat
- SUT2 (YPR009W), Sut2p: chromatin immunoprecipitation-chip, cellular response to heat
- ATH1 (YPR026W), alpha,alpha-trehalase ATH1: chromatin immunoprecipitation-chip, cellular response to heat
- HTS1 (YPR033C), histidine--tRNA ligase: chromatin immunoprecipitation-chip, cellular response to heat
- ERV2 (YPR037C), flavin-linked sulfhydryl oxidase: chromatin immunoprecipitation-chip, cellular response to heat
- PUF2 (YPR042C), Puf2p: chromatin immunoprecipitation-chip, cellular response to heat
- RPL43A (YPR043W), 60S ribosomal protein eL43 RPL43A: chromatin immunoprecipitation-chip, cellular response to heat
- MCM16 (YPR046W), Mcm16p: chromatin immunoprecipitation-chip, cellular response to heat
- MSF1 (YPR047W), phenylalanine--tRNA ligase: chromatin immunoprecipitation-chip, cellular response to heat
- SPE3 (YPR069C), spermidine synthase: chromatin immunoprecipitation-chip, cellular response to heat
- TKL1 (YPR074C), transketolase TKL1: chromatin immunoprecipitation-chip, cellular response to heat
- OPY2 (YPR075C), Opy2p: chromatin immunoprecipitation-chip, cellular response to heat
- DIB1 (YPR082C), U4/U6-U5 snRNP complex subunit DIB1: chromatin immunoprecipitation-chip, cellular response to heat
- MDM36 (YPR083W), Mdm36p: chromatin immunoprecipitation-chip, cellular response to heat
- YPR084W, uncharacterized protein: chromatin immunoprecipitation-chip, cellular response to heat
- ASA1 (YPR085C), Asa1p: chromatin immunoprecipitation-chip, cellular response to heat
- YPR089W, uncharacterized protein: chromatin immunoprecipitation-chip, cellular response to heat
- TMH18 (YPR098C), Tmh18p: chromatin immunoprecipitation-chip, cellular response to heat
- PRE2 (YPR103W), proteasome core particle subunit beta 5: chromatin immunoprecipitation-chip, cellular response to heat
- ISR1 (YPR106W), putative protein kinase ISR1: chromatin immunoprecipitation-chip, cellular response to heat
- MRD1 (YPR112C), RNA-binding ribosome biosynthesis protein MRD1: chromatin immunoprecipitation-chip, cellular response to heat
- PIS1 (YPR113W), CDP-diacylglycerol--inositol 3-phosphatidyltransferase: chromatin immunoprecipitation-chip, cellular response to heat
- CLB2 (YPR119W), B-type cyclin CLB2: chromatin immunoprecipitation-chip
- NAT3 (YPR131C), peptide alpha-N-acetyltransferase complex B subunit NAT3: chromatin immunoprecipitation-chip, cellular response to heat
- RPS23B (YPR132W), 40S ribosomal protein uS12 RPS23B: chromatin immunoprecipitation-chip, cellular response to heat
- RRP15 (YPR143W), rRNA-processing protein RRP15: chromatin immunoprecipitation-chip, cellular response to heat
- SUE1 (YPR151C), Sue1p: chromatin immunoprecipitation-chip, cellular response to heat
- MAY24 (YPR153W), May24p: chromatin immunoprecipitation-chip, cellular response to heat
- PIN3 (YPR154W), Pin3p: chromatin immunoprecipitation-chip, cellular response to heat
- YPR159C-A, uncharacterized protein: chromatin immunoprecipitation-chip, cellular response to heat
- MMS1 (YPR164W), Mms1p: chromatin immunoprecipitation-chip, cellular response to heat
- RHO1 (YPR165W), Rho family GTPase RHO1: chromatin immunoprecipitation-chip, cellular response to heat
- VPS4 (YPR173C), AAA family ATPase VPS4: chromatin immunoprecipitation-chip, cellular response to heat
- CSA1 (YPR174C), Csa1p: chromatin immunoprecipitation-chip, cellular response to heat
- BET2 (YPR176C), Rab geranylgeranyltransferase BET2: chromatin immunoprecipitation-chip, cellular response to heat
- PRP4 (YPR178W), U4/U6-U5 snRNP complex subunit PRP4: chromatin immunoprecipitation-chip, cellular response to heat
- HDA3 (YPR179C), Hda3p: chromatin immunoprecipitation-chip, cellular response to heat
- SMX3 (YPR182W), mRNA splicing protein SMX3: chromatin immunoprecipitation-chip, cellular response to heat
- DPM1 (YPR183W), dolichyl-phosphate beta-D-mannosyltransferase: chromatin immunoprecipitation-chip, cellular response to heat
- RPC82 (YPR190C), DNA-directed RNA polymerase III subunit C82: chromatin immunoprecipitation-chip, cellular response to heat
- OPT2 (YPR194C), Opt2p: chromatin immunoprecipitation-chip, cellular response to heat
